CPT1B (carnitine palmitoyltransferase 1B (muscle))
Signalling relations curated in SPIKE. Organism: Homo sapiens.

- Interacts with: TRIB2 (IP) [PMID 16713569]